Metabolomic Analysis of the Skeletal Muscle of Mice Overexpressing PGC-1A
Metabolomic Analysis of the Skeletal Muscle of Mice Overexpressing PGC-1α. Yukino Hatazawa, et al. PLoS One. 2015;10(6):e0129084. PMC4482640, F4

Changes in the metabolite levels in the skeletal muscle of PGC-1α-Tg mice and WT mice are shown. Relative metabolite changes shown in the graphs were obtained by CE-TOFMS (). Open bars, WT and filled bars, PGC-1α-Tg (N = 3). Data are expressed as the mean ± SD. Asterisks indicate statistically significant differences (**p < 0.01, *p < 0.05). Microarray data of gene expression change of enzymes in the related metabolic process are shown in the scheme.
